One subsystem of iG2583_1286, a genome-scale metabolic model of Escherichia coli O55:H7 str. CB9615: 10 reactions and 13 genes.

- L-Alanine ⇌ D-Alanine in the cytosol. Alanine racemase (EC 5.1.1.1), encoded by dadX [G2583_1451] or alr [G2583_4877]. Rhea 20252, 20251; KEGG R00401; MetaNetX MNXR95693.
- D-Alanine + FAD + H2O → FADH2 + Ammonium + Pyruvate in the cytosol. D-Amino acid dehydrogenase (EC 1.4.99.1), encoded by dadA [G2583_1450]. MetaNetX MNXR97073.
- 2-Oxoglutarate + L-Alanine ⇌ L-Glutamate + Pyruvate in the cytosol. L-alanine transaminase (EC 2.6.1.2), encoded by yfbQ [G2583_2827] or yfdZ [G2583_2912]. Rhea 19453, 19455; KEGG R00258; MetaNetX MNXR95698.
- 2-Oxoglutarate + L-Aspartate ⇌ L-Glutamate + Oxaloacetate in the cytosol. Aspartate transaminase (EC 2.6.1.1), encoded by aspC [G2583_1163]. Rhea 21824, 21827; KEGG R00355; MetaNetX MNXR96079.
- L-Asparagine + H2O → L-Aspartate + Ammonium in the periplasm. L-asparaginase (EC 3.5.1.38, 3.5.5.4, 3.5.1.1), encoded by ansB [G2583_3616]. Rhea 21017, 21019; KEGG R00485; MetaNetX MNXR96056.
- 3-Methyl-2-oxobutanoate + L-Alanine → Pyruvate + L-Valine in the cytosol. Valine-pyruvate aminotransferase (EC 2.6.1.66), encoded by avtA [G2583_4314]. Rhea 22915, 22914; KEGG R01215; MetaNetX MNXR105217.
- L-Asparagine + H2O → L-Aspartate + Ammonium in the cytosol. L-asparaginase (EC 3.5.1.38, 3.5.5.4, 3.5.1.1), encoded by ansA [G2583_2214] or iaaA [G2583_1056]. Rhea 21017, 21019; KEGG R00485; MetaNetX MNXR96056.
- L-Aspartate + ATP + L-Glutamine + H2O → AMP + L-Asparagine + L-Glutamate + H+ + Diphosphate in the cytosol. Asparagine synthase (glutamine-hydrolysing) (EC 6.3.5.4), encoded by asnB [G2583_0835]. Rhea 12231, 12229; KEGG R00578; MetaNetX MNXR96059.
- L-Aspartate + ATP + Ammonium → AMP + L-Asparagine + H+ + Diphosphate in the cytosol. Asparagine synthetase (EC 6.3.1.1, 6.3.5.4), encoded by asnA [G2583_4540]. Rhea 11372, 11375; KEGG R00483; MetaNetX MNXR96060.
- L-Aspartate → Fumarate + Ammonium in the cytosol. L-aspartase (EC 4.3.1.1), encoded by aspA [G2583_4966]. Rhea 16603, 16604; KEGG R00490; MetaNetX MNXR96099.

Genes: dadX, alr, yfbQ, yfdZ, ansA, iaaA, ansB, asnB, asnA, aspA, aspC, dadA, avtA

Subsystem: Alanine and Aspartate Metabolism